Vitamin B6 Biosynthesis (MetaCyc pathway class)

ModelSEED biochemistry holds 16 reactions in this class.

Broader classes: Vitamin Biosynthesis; Cofactor, Prosthetic Group, Electron Carrier, and Vitamin Biosynthesis

Pathways whose reactions all fall in this class (5):
- pyridoxal 5'-phosphate biosynthesis I (7 reactions)
- pyridoxal 5'-phosphate biosynthesis II (1 reactions)
- pyridoxal 5'-phosphate salvage I (5 reactions)
- pyridoxal 5'-phosphate salvage II (plants) (9 reactions)
- superpathway of pyridoxal 5'-phosphate biosynthesis and salvage (11 reactions)